spirotetramat
Aphis gossypii, Comparative Toxicogenomics Database, MeSH C570705

Effects on cell and tissue processes:
- spirotetramat results in decreased response to insecticide, in Tissues (PMID 28456311)
- [spirotetramat results in decreased response to insecticide] which results in decreased susceptibility to bifenthrin, in Tissues (PMID 28456311)
- [spirotetramat results in decreased response to insecticide] which results in decreased susceptibility to clothianidin, in Tissues (PMID 28456311)
- [spirotetramat results in decreased response to insecticide] which results in decreased susceptibility to cyfluthrin, in Tissues (PMID 28456311)
- [spirotetramat results in decreased response to insecticide] which results in decreased susceptibility to cypermethrin, in Tissues (PMID 28456311)
- [spirotetramat results in decreased response to insecticide] which results in decreased susceptibility to fenvalerate, in Tissues (PMID 28456311)
- [spirotetramat results in decreased response to insecticide] which results in decreased susceptibility to methidathion, in Tissues (PMID 28456311)
- [spirotetramat results in decreased response to insecticide] which results in decreased susceptibility to Thiamethoxam, in Tissues (PMID 28456311)
